Reaction: NADH (MNXM10) + GDP-4-dehydro-alpha-D-rhamnose (MNXM1104155) + 3 H(+) (MNXM1) = GDP-L-fucose (MNXM1364175) + NAD(+) (MNXM8)
Mass and charge balanced.
Compounds:
- NADH (MNXM10; chebi:57945), C21H27N7O14P2, charge -2, SMILES NC(=O)C1=CN([C@@H]2O[C@H](COP(=O)([O-])OP(=O)([O-])OC[C@H]3O[C@@H](N4C=NC5=C4N=CN=C5N)[C@H](O)[C@@H]3O)[C@@H](O)[C@H]2O)C=CC1
- GDP-4-dehydro-alpha-D-rhamnose (MNXM1104155; chebi:57964), C16H21N5O15P2, charge -2, SMILES C[C@H]1O[C@H](OP(=O)([O-])OP(=O)([O-])OC[C@H]2O[C@@H](N3C=NC4=C3N=C(N)NC4=O)[C@H](O)[C@@H]2O)[C@@H](O)[C@@H](O)C1=O
- H(+) (MNXM1; mnx:PROTON), H, charge 1, SMILES [H+]
- GDP-L-fucose (MNXM1364175; chebi:17009), C16H25N5O15P2, charge 0, SMILES C[C@@H]1OC(OP(=O)(O)OP(=O)(O)OC[C@H]2O[C@@H](N3C=NC4=C3N=C(N)NC4=O)[C@H](O)[C@@H]2O)[C@@H](O)[C@H](O)[C@@H]1O
- NAD(+) (MNXM8; chebi:57540), C21H26N7O14P2, charge -1, SMILES NC(=O)C1=CC=C[N+]([C@@H]2O[C@H](COP(=O)([O-])OP(=O)([O-])OC[C@H]3O[C@@H](N4C=NC5=C4N=CN=C5N)[C@H](O)[C@@H]3O)[C@@H](O)[C@H]2O)=C1

The same reaction in each source database:
- BiGG: GDP-L-fucose + Nicotinamide adenine dinucleotide = GDP-4-dehydro-6-deoxy-D-mannose + H+ + Nicotinamide adenine dinucleotide - reduced
- SABIO-RK: NAD+ + GDP-L-fucose = NADH + H+ + GDP-4-dehydro-D-rhamnose
- VMH: h + Nicotinamide adenine dinucleotide - reduced + GDP-4-dehydro-6-deoxy-alpha-D-mannose(2-) => Nicotinamide adenine dinucleotide + GDP-L-fucose(2-)

Names: GDP-L-fucose:NADP+ 4-oxidoreductase (3,5-epimerizing) Fructose and mannose metabolism; GDP-L-fucose synthase
EC numbers: 1.1.1.271 (GDP-L-fucose synthase)
Source identifiers: BiGG r0782, SABIO-RK 5288, VMH r0782
MetaNetX MNXR146804
